Rhodomycin biosynthesis in Streptomyces sp. (strain C5)

Class: Antibiotic biosynthesis

Member: Anthracycline acyl carrier protein DauA, gene dauA, UniProt Q53878
  Function: Involved in the biosynthesis of aklanonate which is an important precursor common to the formation of the clinically significant anthracyclines such as carminomycin, daunorubicin (daunomycin), rhodomycin, aclacinomycin T (aklavin) and aclacinomycin A (aclarubicin). These compounds are aromatic polyketide antibiotics that exhibit high cytotoxicity and are widely applied in the chemotherapy of a variety of cancers.
Member: Aklanonic acid methyltransferase DauC, gene dauC, UniProt Q55214, EC 2.1.1.288
  aklanonate + S-adenosyl-L-methionine = methyl aklanonate + S-adenosyl-L-homocysteine [RHEA:37875] PMID:7836284
Member: Aklanonic acid methyl ester cyclase DauD, gene dauD, UniProt Q55215, EC 5.5.1.23
  methyl aklanonate = aklaviketone [RHEA:37879] PMID:7836284
  Function: Involved in the biosynthesis of aklavinone which is an important precursor common to the formation of the clinically significant anthracyclines such as carminomycin, daunorubicin (daunomycin), rhodomycin, aclacinomycin T (aklavin) and aclacinomycin A (aclarubicin). These compounds are aromatic polyketide antibiotics that exhibit high cytotoxicity and are widely applied in the chemotherapy of a variety of cancers. Catalyzes the cyclization of aklanonic acid methyl ester to yield aklaviketone.
Member: Aklaviketone reductase DauE, gene dauE, UniProt Q53882, EC 1.1.1.362
  aklavinone + NADP(+) = aklaviketone + NADPH + 2 H(+) [RHEA:37411] PMID:8655529
  Function: Involved in the biosynthesis of aklavinone which is an important precursor common to the formation of the clinically significant anthracyclines such as carminomycin, daunorubicin (daunomycin), rhodomycin, aclacinomycin T (aklavin) and aclacinomycin A (aclarubicin). These compounds are aromatic polyketide antibiotics that exhibit high cytotoxicity and are widely applied in the chemotherapy of a variety of cancers. Catalyzes the NADPH-specific conversion of aklaviketone to yield aklavinone. It can also convert maggiemycin and 7-oxodaunomycinone to epsilon-rhodomycinone and daunomycinone, respectively.
